RPL28 (ribosomal protein L28)
Signalling relations curated in SPIKE. Organism: Homo sapiens.

Member of: Ribosomal proteins (family); 60S ribosomal complex (complex)
Interacts with: PSTPIP1 (Y2H) [PMID 17145710]; SMAD4 (IP) [PMID 15231748, 16189514]; MAGEB2 (Y2H) [PMID 17145710, 17353931]; PA2G4 (Y2H) [PMID 17145710]; TMEM230 (IP) [PMID 16169070]; RTCA (Y2H) [PMID 17145710]